Pathway figure: Carcinogenesis of colorectal cancer cells and role of different miRNAs in cancer pathways
Paper: MicroRNA manipulation in colorectal cancer cells: from laboratory to clinical application. Muhammad Imran Aslam, et al. J Transl Med. 2012;10:128-128. PMC3539910, Figure 2
Possible Homo sapiens genes, matched automatically to the figure's text: CTNNB1, APC, DCC, SMAD2, SMAD4, BAX, PTEN, CCND1, BAD, EGFR, RALGDS, CASP9, CASP3

Caption: Carcinogenesis of colorectal cancer cells and role of different miRNAs in cancer pathways. In the carcinogenesis of CRC, higher levels of miR-135a & miR-135b are associated with low levels of Adenomatous Polyposis Coli (APC) , which in turn leads to activation of the Wnt signalling pathway. Activation of the Wnt signalling pathway is a major tumour initiating event in the colonic epithelium. The low level of APC associated β-catenin degradation complex results in the formation of free cytoplasmic β-catenin that enters the nucleus and activates Wnt-regulated genes through its interaction with TCF (T-cell factor) family transcription factors and concomitant recruitment of coactivators (Survivin, c-Myc and Cyclin D1). As a consequence, there is a lack of apoptosis and increase proliferation of abnormal cells that results in autonomous growth and formation of adenoma. During the course of carcinogenesis, cells in adenoma accumulate few other genetic alterations leading to activation of other signalling pathways e.g. mitogen activated protein kinase (MAPK), Phosphatidylinositol 3-kinases (PI3K) and transforming growth factor-beta (TGFβ) pathways. The let-7 miRNA family, miR-18a* and miR-143 are adept at inhibiting the KRAS translation hence switching “off” the MAPK phosphorylation and inactivation of downstream transcription factors c-Myc, c-Fos and c-Jun. Furthermore, a targeted degradation of PTEN and p85β by miR-21 and miR-126 respectively , blocks the PI3K-Akt pathway. These changes drive the early adenoma to a large advanced adenoma. The loss of p53 function is associated with low expression levels of miR-34a family, indicating the role of this miRNA family in the transformation of adenoma to the carcinoma.
